Pathway: L-histidine degradation into L-glutamate
Organism: Colwellia psychrerythraea (strain 34H / ATCC BAA-681) (Vibrio psychroerythus)

Class: Amino-acid degradation

Sub-pathway: N-formimidoyl-L-glutamate from L-histidine
Step 3 of 3: Imidazolonepropionase, gene hutI (CPS_0911), UniProt Q487V5, EC 3.5.2.7
  4-imidazolone-5-propanoate + H2O = N-formimidoyl-L-glutamate [RHEA:23660]
  Cofactors: Zn(2+), Fe(3+)
  Location: Cytoplasm
  Function: Catalyzes the hydrolytic cleavage of the carbon-nitrogen bond in imidazolone-5-propanoate to yield N-formimidoyl-L-glutamate. It is the third step in the universal histidine degradation pathway.
  Evidence for the pathway: by sequence model
